Kinetic measurements of one enzymatic reaction
Arabidopsis thaliana: cytokinin 7-beta-glucosyltransferase (EC 2.4.1.118), UGT76C1 (Q9FI99). Source: N-glucosylation of cytokinins by glycosyltransferases of Arabidopsis thaliana (PMID 15342621).
  - forward direction; activated by 1,4-Dithiothreitol; recombinant; pH 7, 30 °C; concentration(unknown compound) 0.005 mg/ml, concentration(1,4-Dithiothreitol) 0.001 M, Km(N6-Isopentenyladenine) 0.00013 ± 0 M, Vmax 1.867e-05 ± 1.9e-07 katal g^-1, concentration(UDPglucose) 0.0025 M, kcat/Km(N6-Isopentenyladenine) 1.12e+04 ± 120 M^-1 s^-1, concentration(N6-Isopentenyladenine) 0 to 0.0005 M
Arabidopsis thaliana: cytokinin 7-beta-glucosyltransferase (EC 2.4.1.118), UGT76C2 (Q9FIA0). Source: N-glucosylation of cytokinins by glycosyltransferases of Arabidopsis thaliana (PMID 15342621).
  - forward direction; activated by 1,4-Dithiothreitol; recombinant; pH 7, 30 °C; Km(N6-Isopentenyladenine) 7e-05 ± 1e-05 M, kcat/Km(N6-Isopentenyladenine) 1.014e+04 ± 250 M^-1 s^-1, Vmax 1.042e-05 ± 5.3e-07 katal g^-1, concentration(1,4-Dithiothreitol) 0.001 M, concentration(UDPglucose) 0.0025 M, concentration(unknown compound) 0.005 mg/ml, concentration(N6-Isopentenyladenine) 0 to 0.0005 M

Reaction: UDPglucose + N6-Isopentenyladenine <-> UDP + N6-Isopentenyladenine-7-beta-D-glucoside (SABIO-RK)